Ankrah2021 - Genome scale metabolic model of Drosophila gut microbe Lactobacillus brevis (BioModels MODEL2002040005): genome-scale metabolic model of Levilactobacillus brevis
An important goal for many nutrition-based microbiome studies is to identify the metabolic function of microbes in complex microbial communities and its impact on host physiology. This research can be confounded by poorly-understood effects of community composition and host diet on the metabolic traits of individual taxa. Here, we investigated these multi-way interactions by constructing and analyzing metabolic models comprising every combination of five bacterial members of the Drosophila gut microbiome (from single taxa to the five-member community of Acetobacter and Lactobacillus species) under three nutrient regimes. We show that the metabolic function of Drosophila gut bacteria is dynamic, influenced by community composition and responsive to dietary modulation. Furthermore, we show that ecological interactions such as competition and mutualism identified from the growth patterns of gut bacteria are underlain by a diversity of metabolic interactions, and show that the bacteria tend to compete for amino acids and B vitamins more frequently than for carbon sources. Our results reveal that in addition to fermentation products such as acetate, intermediates of the tricarboxylic acid (TCA) cycle including 2-oxoglutarate and succinate are produced at high flux and cross-fed between bacterial taxa suggesting important roles for TCA cycle intermediates in modulating Drosophila gut microbe interactions and the potential to influence host traits. These metabolic models provide spe

The model has 878 reactions, 762 metabolites and 630 genes. Metabolites by compartment: cytoplasm 601, extracellular 161.

Subsystems (reactions, genes):
- Transport: 184, 106
- Exchange: 161, 0
- Unassigned: 39, 43
- Purine metabolism: 33, 23
- Fatty Acid Biosynthesis Initiation: 25, 9
- Pyrimidine metabolism: 20, 19
- Pentose phosphate pathway: 19, 22
- tRNA Charging: 18, 20
- Pentose and glucuronate interconversions: 15, 16
- Pyruvate metabolism: 15, 18
- Glycolysis/gluconeogenesis: 13, 21
- Glycerophospholipid metabolism: 13, 11
- Vitamin B1 (thiamine) biosynthesis: 9, 6
- Vitamin B3 (niacin) biosynthesis: 9, 8
- Terpenoid backbone biosynthesis: 9, 9
- Peptidoglycan Biosynthesis: 9, 10
- Vitamin B2 (riboflaavin) biosynthesis: 8, 10
- Cofactor and Prosthetic Group Biosynthesis: 8, 3
- Propanoate metabolism: 8, 11
- Fatty acid biosynthesis: 8, 2
- Oxidative Phosphorylation: 7, 22
- Galactose metabolism: 7, 9
- Starch and sucrose metabolism: 7, 9
- Pyrimidine metabolism (deoxyribonucleotide de novo biosynthesis): 7, 7
- Purine metabolism (5-Aminoimidazole Ribonucleotide biosynthesis): 7, 4
- Purine metabolism (Guanosine nucleotide biosynthesis): 7, 9
- Arginine biosynthesis: 6, 10
- Vitamin B6 (pyridoxine) biosynthesis: 6, 4
- Vitamin B9 (folate) biosynthesis: 6, 3
- Aminosugar and nucleotide sugar metabolism: 6, 5
- Glutamate metabolism: 5, 4
- Methionine metabolism: 5, 5
- Tyrosine metabolism: 5, 2
- Citric acid cycle: 5, 10
- Fructose and mannose metabolism: 5, 6
- Pyrimidine metabolism (UMP biosynthesis): 5, 4
- Glycerolipid metabolism: 5, 5
- Lysine biosynthesis: 4, 4
- Vitamin B2 (riboflaavin) metabolism: 4, 10
- Coenzyme A biosynthesis: 4, 4
- One carbon pool by folate: 4, 3
- Ubiquinone and other terpenoid-quinone biosynthesis: 4, 4
- Glycolysis/Gluconeogenesis: 4, 8
- Pyrimidine metabolism (UTP and CTP de novo biosynthesis): 4, 3
- Pyrimidine metabolism (deoxyribonucleotide phosphorylation): 4, 6
- Purine metabolism (IMP biosynthesis): 4, 1
- Purine metabolism (Adenosine ribonucleotide biosynthesis): 4, 4
- UDP-N-Acetyl-D-Glucosamine Biosynthesis I: 4, 4
- Fatty acid metabolism: 4, 3
- Phenylalanine biosynthesis: 3, 2
- Serine biosynthesis: 3, 6
- Alanine metabolism: 3, 3
- Histidine metabolism: 3, 2
- Phenylalanine metabolism: 3, 4
- Nitrogen metabolism: 3, 2
- Vitamin B5 (pantothenate) biosynthesis: 3, 2
- Glutathione metabolism: 3, 5
- Glyoxylate and dicarboxylate metabolism: 3, 6
- Butanoate metabolism: 3, 2
- Amino sugar and nucleotide sugar metabolism: 3, 3
- Peptidoglycan biosynthesis: 3, 6
- biomass component: 3, 114
- Methionine biosynthesis: 2, 3
- Chorismate biosynthesis: 2, 2
- Isoleucine biosynthesis: 2, 2
- Aspartate biosynthesis: 2, 2
- Asparagine biosynthesis: 2, 2
- Cysteine biosynthesis: 2, 3
- Proline biosynthesis: 2, 1
- D-Alanine metabolism: 2, 4
- Aspartate metabolism: 2, 2
- Cysteine and methionine metabolism: 2, 3
- Proline metabolism: 2, 2
- Glutathione biosynthesis: 2, 1
- GDP-Mannose Biosynthesis: 2, 2
- Benzoate degradation: 2, 2
- Inositol phosphate metabolism: 2, 2
- Pyrimidine metabolism (CMP phosphorylation): 2, 2
- Purine metabolism (Adenosine deoxyribonucleotides de novo biosynthesis): 2, 4
- Polyisoprenoid Biosynthesis: 2, 3
- Cell wall biosynthesis: 2, 2
- Histidine biosynthesis: 1, 1
- Threonine biosynthesis: 1, 1
- Tryptophan biosynthesis: 1, 1
- Valine biosynthesis: 1, 1
- Glutamine biosynthesis: 1, 1
- Glycine biosynthesis: 1, 1
- Tyrosine biosynthesis: 1, 5
- Arginine metabolism: 1, 1
- Threonine metabolism: 1, 1
- Tryptophan metabolism: 1, 1
- Valine, leucine and isoleucine degradation: 1, 1
- Vitamin B1 (thiamine) metabolism: 1, 1
- Pantothenate and CoA biosynthesis: 1, 3
- Vitamin B6 (pyridoxine) metabolism: 1, 1
- Vitamin B9 (folate) metabolism: 1, 1
- Ubiquinol-8 biosynthesis: 1, 2
- Heme Biosynthesis: 1, 1
- Anaplerotic Reactions: 1, 1
- Alternate Carbon Metabolism: 1, 1
- Methylglyoxal Metabolism: 1, 1
- ROS detoxification: 1, 1
- Lipoate metabolism: 1, 4
- Lipopolysaccharide biosynthesis: 1, 0
- Purine metabolsm: 1, 2
- Cell Envelope Biosynthesis: 1, 1
- Glycerophospholipid Metabolism: 1, 2
- Biosynthesis of siderophore group nonribosomal peptides: 1, 1
- Inorganic Ion  Metabolism: 1, 3
- biomass equation: 1, 0

Biomass reaction LB_biomass: 0.1294 capsular polysaccharide linkage unit, LPL specific + 0.000617 DNA, LPL specific + 0.00013 lipoteichoic acid (n=25, LPL specific) + 1e-05 moldybdopterin guanine dinucleotide + 0.1462 peptidoglycan + 0.00243 L. plantarum-specific protein composition for biomass version 6.0 + 0.002784 RNA, LPL specific + 0.01378 ribitol teichoic acid (n=25) with glucose substitutions + 27.2 ATP + 1e-05 Biotin + 1.8e-05 Cardiolipin (LPL specific) + 0.0002 Coenzyme A + 27.2 H2O + 0.000164 1-lysyl-phosphatidyl glycerol (LPL specific) + 0.0002 Nicotinamide adenine dinucleotide + 0.000625 Phospatidylglycerol (LPL specific) + 1e-06 Pyridoxal 5-phosphate + 1e-05 5,6,7,8-Tetrahydrofolate + 1e-05 Thiamine diphosphate + 0.0002 Undecaprenyl diphosphate => 27.2 ADP + 27.2 H+ + 27.2 Phosphate